Scrapie conformation PrPSc to VGCC-Ca2+ -apoptotic pathway
KEGG network element N01201, Homo sapiens
Type: Variant

Definition
PRNP* -| VGCC(N,L-type) -> Ca2+

Steps
Step 1: PRNP* inhibits VGCC(N,L-type) (CACNA1B, CACNA1C, CACNA1D, CACNA1F, CACNA1S).
Step 2: VGCC(N,L-type) leads to Ca2+ (Calcium cation).

Variants
5621v1 (PRNP*)  PRNP scrapie conformation

Metabolites
Calcium cation (C00076)

Genes
PRNP; prion protein (GeneID 5621)
CACNA1B; calcium voltage-gated channel subunit alpha1 B (GeneID 774)
CACNA1C; calcium voltage-gated channel subunit alpha1 C (GeneID 775)
CACNA1D; calcium voltage-gated channel subunit alpha1 D (GeneID 776)
CACNA1F; calcium voltage-gated channel subunit alpha1 F (GeneID 778)
CACNA1S; calcium voltage-gated channel subunit alpha1 S (GeneID 779)

Network maps
Prion disease (nt06465)
Pathways of neurodegeneration (nt06466)

Pathways
Prion disease (hsa05020)

Diseases
Prion disease (H00061)

References
Ureshino RP et al. The Interplay between Ca(2+) Signaling Pathways and Neurodegeneration. Int J Mol Sci 20:E6004 (2019) doi:10.3390/ijms20236004
Thellung S et al. Apoptotic cell death and impairment of L-type voltage-sensitive calcium channel activity in rat cerebellar granule cells treated with the prion protein fragment  106-126. Neurobiol Dis 7:299-309 (2000) doi:10.1006/nbdi.2000.0301
Sandberg MK et al. Scrapie-infected GT1-1 cells show impaired function of voltage-gated N-type calcium channels (Ca(v) 2.2) which is ameliorated by quinacrine treatment. Neurobiol Dis 15:143-51 (2004) doi:10.1016/j.nbd.2003.09.006
